A KEGG ortholog group

[Pathways]
  ABC transporters (map02010)

[Functional classification]
  KEGG Orthology (KO) > Brite Hierarchies > Protein families: signaling and cellular processes > Transporters
  Transporters > ABC transporters, prokaryotic type > Saccharide, polyol, and lipid transporters > N,N'-Diacetylchitobiose transporter

The ortholog described above: N,N'-diacetylchitobiose transport system permease protein
KEGG ortholog K17330
Symbol: dasB

[Cross-references]
  COG: COG1175
  TC: 3.A.1.1.33

[References]
  Saito A et al. The msiK gene, encoding the ATP-hydrolysing component of N,N'-diacetylchitobiose ABC transporters, is essential for induction of chitinase production in Streptomyces coelicolor A3(2). Microbiology 154:3358-65 (2008) doi:10.1099/mic.0.2008/019612-0
  Saito A et al. The dasABC gene cluster, adjacent to dasR, encodes a novel ABC transporter for the uptake of N,N'-diacetylchitobiose in Streptomyces coelicolor A3(2). Appl Environ Microbiol 73:3000-8 (2007) doi:10.1128/AEM.02612-06
